ingenol
Homo sapiens, Comparative Toxicogenomics Database, MeSH C008125

Effects on cell and tissue processes:
- bryostatin 1 promotes the reaction [ingenol analog results in increased release from viral latency], in Cell Line, Transformed (PMID 26225566)
- ingenol analog promotes the reaction [(+)-JQ1 compound results in increased release from viral latency], in Jurkat Cells (PMID 24804860)
- ingenol analog results in increased release from viral latency, in Cell Line, Transformed (PMID 26225566)
- ingenol analog results in increased release from viral latency, in Jurkat Cells (PMID 24804860)
- (+)-JQ1 compound promotes the reaction [ingenol analog results in increased release from viral latency], in Jurkat Cells (PMID 24804860)
